Automatic matches of the figure's words to Homo sapiens gene names (unchecked): SIRT6, SIRT1, NAMPT

Caption: Sirt1 controls the immune responses in macrophages. When Toll-like receptor 4 (TLR4) signal is ignited, reactive oxygen species (ROS) stabilize hypoxia-inducible factor 1α (HIF-1α) protein and activate glycolysis-related genes accompanied by nuclear factor-κB (NF-κB) p65 activation. HIF-1α could further increase glycolysis and inhibit mitochondrial glucose oxidation. When transformed to late stage, Sirt1 and Sirt6 are required for the switch from glycolysis to enhanced fatty acid mitochondrial oxidation, which also requires the enzyme Nampt. Sirt1 deacetylates and undermines the activation of the NF-κB pathway as well as transcription factor activator protein 1 (AP-1). Sirt1 could also support fatty acid oxidation by deacetylating and activating peroxisome proliferator-activated receptor gamma coactivator 1β (PGC-1β), promoting mitochondrial biogenesis and recovering homeostasis, while Sirt6 represses glucose metabolism by epigenetically silencing the HIF-1α pathway, consequently promoting a shift towards fatty acid oxidation. Meanwhile, activation of the TLR signalling pathway could induce Nampt expression during the late stage of macrophage activation, thus causing a negative feedback effect on macrophage activation.
Paper: Intercellular interplay between Sirt1 signalling and cell metabolism in immune cell biology. Xi Chen, et al. Immunology. 2015 Aug;145(4):455-467. PMC4515126, F1
Pathway figure: Sirt1 controls the immune responses in macrophages
